Reactions and enzymes of one metabolic pathway
1. ATP + 5-phospho-D-ribosylamine + glycine = ADP + phosphate + N1-(5-phospho-D-ribosyl)glycinamide
   enzyme: phosphoribosylamine-glycine ligase (EC 6.3.4.13) [Homo sapiens GART; Mus musculus Gart; Saccharomyces cerevisiae S288C ADE57; Escherichia coli K-12 purD; Arabidopsis thaliana PUR2; Bacillus subtilis subsp. subtilis str. 168 purD]
   note: natural substrates
   ids: KEGG R04144; MetaCyc GLYRIBONUCSYN-RXN; BRENDA BR134
2. 5-phospho-beta-D-ribosylamine + diphosphate + L-glutamate = L-glutamine + 5-phospho-alpha-D-ribose 1-diphosphate + H2O
   enzyme: amidophosphoribosyltransferase (EC 2.4.2.14) [Homo sapiens PPAT; Mus musculus Ppat; Saccharomyces cerevisiae S288C ADE4; Escherichia coli K-12 purF; Arabidopsis thaliana ASE1, ASE2, ASE3; Bacillus subtilis subsp. subtilis str. 168 purF]
   note: natural substrates
   ids: KEGG R01072; MetaCyc PRPPAMIDOTRANS-RXN; SABIO-RK 114; BRENDA BR44270
3. 10-formyltetrahydrofolate + N1-(5-phospho-D-ribosyl)glycinamide = tetrahydrofolate + N2-formyl-N1-(5-phospho-D-ribosyl)glycinamide
   enzyme: phosphoribosylglycinamide formyltransferase 1 (EC 2.1.2.2) [Homo sapiens GART; Mus musculus Gart; Saccharomyces cerevisiae S288C ADE8; Escherichia coli K-12 purN; Arabidopsis thaliana PUR3; Bacillus subtilis subsp. subtilis str. 168 purN]
   note: natural substrates
   ids: KEGG R04325; MetaCyc GART-RXN; BRENDA BR43941
4. ATP + N2-formyl-N1-(5-phospho-D-ribosyl)glycinamide + L-glutamine + H2O = ADP + phosphate + 2-(formamido)-N1-(5-phospho-D-ribosyl)acetamidine + L-glutamate
   enzyme: phosphoribosylformylglycinamidine synthase (EC 6.3.5.3) [Homo sapiens PFAS; Mus musculus Pfas; Saccharomyces cerevisiae S288C ADE6; Escherichia coli K-12 purL; Arabidopsis thaliana At1g74260; Bacillus subtilis subsp. subtilis str. 168 purL, purQ, purS]
   note: natural substrates
   ids: KEGG R04463; MetaCyc FGAMSYN-RXN; BRENDA BR150
5. ATP + 2-(formamido)-N1-(5-phospho-D-ribosyl)acetamidine = ADP + phosphate + 5-amino-1-(5-phospho-D-ribosyl)imidazole
   enzyme: phosphoribosylformylglycinamidine cyclo-ligase (EC 6.3.3.1) [Homo sapiens GART; Mus musculus Gart; Saccharomyces cerevisiae S288C ADE57; Escherichia coli K-12 purM; Arabidopsis thaliana PUR5; Bacillus subtilis subsp. subtilis str. 168 purM]
   note: natural substrates
   ids: KEGG R04208; MetaCyc AIRS-RXN; BRENDA BR126
Gene names in square brackets are Swiss-Prot proteins with that EC number.

Pathway: 5-aminoimidazole ribonucleotide biosynthesis I (MetaCyc pathway; reactions matched in BKMS-react)